PCNT (Homo sapiens): relations recorded in Comparative Toxicogenomics Database
This database curates links between chemicals and genes. Its gene-to-gene pairs are inferred by rule, often only because both genes are linked to the same chemical, so the cited papers may not show a direct effect.

PCNT has its state changed by AQP7 [PMID 11972053, 32406909]; AQP9 [PMID 11972053, 19341753, 32406909]; AS3MT [PMID 28537708, 32406909]; CTSL [PMID 23968587, 32406909]; GSTO1 [PMID 16930657, 32406909]; PNP [PMID 12928150, 19248796, 32406909]; SLCO1B1 [PMID 16479312, 32406909].
PCNT is affected by Arsenic [PMID 25304211]; CGP 52608 [PMID 28238834]; Enterolactone [PMID 19167446]; FR900359 [PMID 37730182]; acrolein [PMID 32699268]; aflatoxin B1 [PMID 30157460]; all-trans-retinoic acid [PMID 33167477]; alpha-pinene [PMID 32699268]; aristolochic acid A [PMID 33212167]; arsenite(3-) [PMID 32406909]; bisphenol A [PMID 31601247]; butanal [PMID 26079696]; caffeine [PMID 35688186]; cisplatin [PMID 27392435]; coumestrol [PMID 19167446]; cyclosporin A [PMID 27989131]; disodium selenite [PMID 18175754]; doxorubicin [PMID 29803840]; fulvestrant [PMID 31601247]; hexadecanoic acid [PMID 28073184]; ozone [PMID 32699268]; ribonucleotide; urethane [PMID 28818685]; valproic acid [PMID 22083351, 25979313]; volatile organic compound [PMID 32699268].
PCNT is affected by vorinostat [PMID 22083351].
PCNT is in a complex with G3BP1; RORA.